Organism: Homo sapiens

Receptors in cell-cell communication lists:
- ITGA1+ITGB1: listed by CellPhoneDB (via LIANA), ICELLNET (via LIANA), LIANA consensus
- ITGA10+ITGB1: listed by CellPhoneDB (via LIANA), ICELLNET (via LIANA), LIANA consensus
- ITGA11+ITGB1: listed by CellPhoneDB (via LIANA), ICELLNET (via LIANA), LIANA consensus
- ITGA2+ITGB1: listed by CellPhoneDB (via LIANA), ICELLNET (via LIANA), LIANA consensus
- ITGB1+ITGA1: listed by CellPhoneDB v5, ICELLNET v2; Adhesion by Collagen/Integrin; adhesion-adhesion; ECM interaction: COL; PMID 15147720, 26857815, 16988024, 21421911
- ITGB1+ITGA10: listed by CellPhoneDB v5, ICELLNET v2; Adhesion by Collagen/Integrin; adhesion-adhesion; ECM interaction: COL; PMID 15147720, 26857815, 16988024, 21421911
- ITGB1+ITGA11: listed by CellPhoneDB v5, ICELLNET v2; Adhesion by Collagen/Integrin; adhesion-adhesion; ECM interaction: COL; PMID 15147720, 26857815, 16988024, 21421911
- ITGB1+ITGA2: listed by CellPhoneDB v5, ICELLNET v2; Adhesion by Collagen/Integrin; adhesion-adhesion; ECM interaction: COL; PMID 15147720, 26857815, 16988024, 21421911
- ITGA1 (Integrin alpha-1): listed by NicheNet v2
- ITGA10 (Integrin alpha-10): listed by NicheNet v2
- ITGA11 (Integrin alpha-11): listed by NicheNet v2
- ITGA2 (Integrin alpha-2): listed by NicheNet v2
- ITGB1 (Integrin beta-1): listed by NicheNet v2

Ligand: COL15A1
Protein name: Collagen alpha-1(XV) chain